Pathway figure: The function of MAP3K8 in the signaling pathway of E2-stimulated P4 synthesis
Paper: Mitogen-Activated Protein Kinase 8 (MAP3K8) Mediates the Signaling Pathway of Estradiol Stimulating Progesterone Production Through G Protein-Coupled Receptor 30 (GPR30) in Mouse Corpus Luteum. Ying Liu, et al. Mol Endocrinol. 2015 May;29(5):703-715. PMC5414741, F8
Candidate Homo sapiens genes, from OCR of the figure and alias matching: MAP3K8, MAPK3, MAPK1, GPER1

Caption: E2 regulates MAP3K8 expression through GPR30, and MAP3K8 subsequently enhances ERK1/2 phosphorylation to stimulate P4synthesis in mouse granulosa-luteinized cells and CL.
